A biochemical reaction

[Equation]
Mannan + H2O <=> D-Mannose + Mannan

[Compounds]
H2O (C00001, H2O)
D-Mannose (C00159, C6H12O6)
Mannan (C00464)

[Pathways]
Fructose and mannose metabolism (map00051)
Metabolic pathways (map01100)

This reaction is (1->2)-(1->3)-alpha-D-mannan mannohydrolase.
KEGG reaction R05816
Also called: (1->2)-(1->6)-alpha-D-mannan D-mannohydrolase

[Enzymes]
mannan exo-1,2-1,6-alpha-mannosidase (EC 3.2.1.137)
mannan 1,2-(1,3)-alpha-mannosidase (EC 3.2.1.77)

[Comment]
general reaction (see R06150, R06151 and R06149)
Same as: R01331
